Target: NFYC
Organism: Homo sapiens
Identifier: Q13952
Protein name: Nuclear transcription factor Y subunit gamma

Regulation collected from pathway and interaction resources:
- MYC (Myc proto-oncogene protein) inhibits NFYC [HPRD, Lit-BM-17, SPIKE, Wang; PMID 10446203, 11282029]
- RNF4 (E3 ubiquitin-protein ligase RNF4) activates NFYC [SIGNOR; PMID 15496512]
- Signalling regulators without a cited paper, each activates NFYC: CIITA, RB1 [Wang]
- AR (Androgen receptor) regulates transcription of NFYC [HTRIdb; PMID 20610535]
- FOXP3 (Forkhead box protein P3) regulates transcription of NFYC [HTRIdb; PMID 20554955]
- TP53 (Cellular tumor antigen p53) regulates transcription of NFYC [PAZAR, ReMap, DoRothEA confidence B; PMID 21394211]
- Transcription factors without a cited paper, each regulates transcription of NFYC: CEBPA [PAZAR, RegNetwork, TRED, DoRothEA confidence A]
- hsa-miR-33a-5p targets the mRNA of NFYC [miRTarBase; PMID 23547260]
- Binding partners, no direction known: ADNP2 [SPIKE; PMID 20936779]; ARID2 [SPIKE; PMID 20936779]; ATF6 [HINT, HPRD, Lit-BM-17, SPIKE; PMID 11158310, 20936779]; BICRA [SPIKE; PMID 20936779]; BICRAL [SPIKE; PMID 20936779]; CIC [SPIKE; PMID 20936779]; CSN2 [SPIKE; PMID 20936779]; DR1 [HuRI, SPIKE; PMID 20936779]; DST [SPIKE; PMID 20936779]; LMO4 [HuRI, SPIKE; PMID 20936779]; NFYA [Cui2007, HINT, HPRD, HuRI, IntAct, Lit-BM-17, NetPath, SPIKE, Wang; PMID 15243141, 23332751, 31539186, 33961781, 38470946, 20936779, 32296183, 12857729, 26186194, 8754798, 17145710]; NFYB [Cui2007, HINT, HPRD, HuRI, IntAct, Lit-BM-17, NetPath, SPIKE, Wang; PMID 12401788, 23332751, 26496610, 31539186, 33138093, 33961781, 38470946, 9388234, 20936779, 21988832, 32296183, 8754798, 17145710]; NFYC [HINT, NetPath; PMID 33138093, 12023901, 8754798]; POGZ [HuRI, SPIKE; PMID 20936779]; SMAD2 [HPRD, NetPath, SPIKE, Wang; PMID 12023901]; SMAD3 [HPRD, NetPath, SPIKE, Wang; PMID 12023901]; SP1 [SPIKE; PMID 20936779]; SREBF2 [HuRI, SPIKE; PMID 20936779]; USF3 [SPIKE; PMID 20936779]; ZDHHC17 [SPIKE; PMID 20936779]

Intercellular roles and location: intracellular
NetPath pathways: Transforming growth factor beta (TGF-beta) receptor